Curated chemical-gene interactions, Comparative Toxicogenomics Database
Organism: Homo sapiens

The compound results in decreased expression of protein:
- AURKB, BIRC5 (PMID 15993841)
- BAX, BCL2L11 (PMID 29054700)

The compound results in increased expression of protein:
- BCL2, BCL2L1, XIAP (PMID 29054700)

The compound results in decreased expression of mRNA:
- BIRC5 (PMID 15993841)
- CXCL8 (PMID 20198424)

The compound results in increased phosphorylation of protein:
- MAPK1, MAPK3 (PMID 29054700)

The compound results in increased expression of protein modified form:
- MTOR (PMID 29054700)

Interactions in context:
- ABCC4 protein results in increased transport of the compound (PMID 17939016)
- 2-(4-morpholinyl)-8-phenyl-4H-1-benzopyran-4-one inhibits the reaction [the compound results in decreased expression of BAX protein] (PMID 29054700)
- Fluorouracil affects the reaction [the compound results in decreased expression of BAX protein] (PMID 29054700)
- the compound inhibits the reaction [Fluorouracil results in increased expression of BAX protein] (PMID 29054700)
- Sirolimus inhibits the reaction [the compound results in decreased expression of BAX protein] (PMID 29054700)
- 2-(4-morpholinyl)-8-phenyl-4H-1-benzopyran-4-one inhibits the reaction [the compound results in increased expression of BCL2 protein] (PMID 29054700)
- Fluorouracil affects the reaction [the compound results in increased expression of BCL2 protein] (PMID 29054700)
- the compound inhibits the reaction [Fluorouracil results in decreased expression of BCL2 protein] (PMID 29054700)
- Sirolimus inhibits the reaction [the compound results in increased expression of BCL2 protein] (PMID 29054700)
- 2-(4-morpholinyl)-8-phenyl-4H-1-benzopyran-4-one inhibits the reaction [the compound results in increased expression of BCL2L1 protein] (PMID 29054700)
- Fluorouracil affects the reaction [the compound results in increased expression of BCL2L1 protein] (PMID 29054700)
- the compound inhibits the reaction [Fluorouracil results in decreased expression of BCL2L1 protein] (PMID 29054700)
- Sirolimus inhibits the reaction [the compound results in increased expression of BCL2L1 protein] (PMID 29054700)
- 2-(4-morpholinyl)-8-phenyl-4H-1-benzopyran-4-one inhibits the reaction [the compound results in decreased expression of BCL2L11 protein] (PMID 29054700)
- Fluorouracil affects the reaction [the compound results in decreased expression of BCL2L11 protein] (PMID 29054700)
- the compound inhibits the reaction [Fluorouracil results in increased expression of BCL2L11 protein] (PMID 29054700)
- Sirolimus inhibits the reaction [the compound results in decreased expression of BCL2L11 protein] (PMID 29054700)
- the compound inhibits the reaction [Fluorouracil results in decreased expression of MTOR protein modified form] (PMID 29054700)

Effects on cell and tissue processes:
- the compound inhibits the reaction [Fluorouracil results in decreased activation of protein kinase B activity], in Mouth, Keratinocytes, Cells, Cultured (PMID 29054700)
- the compound results in increased activation of protein kinase B activity, in Mouth, Keratinocytes, Cells, Cultured (PMID 29054700)
- 2-(4-morpholinyl)-8-phenyl-4H-1-benzopyran-4-one inhibits the reaction [the compound inhibits the reaction [Fluorouracil results in increased positive regulation of cell death]], in Mouth, Keratinocytes, Cells, Cultured (PMID 29054700)
- the compound inhibits the reaction [Cisplatin results in increased positive regulation of cell death], in Mouth, Keratinocytes, Cells, Cultured (PMID 29054700)
- the compound inhibits the reaction [Fluorouracil results in increased positive regulation of cell death], in Mouth, Keratinocytes, Cells, Cultured (PMID 29054700)
- Sirolimus inhibits the reaction [the compound inhibits the reaction [Fluorouracil results in increased positive regulation of cell death]], in Mouth, Keratinocytes, Cells, Cultured (PMID 29054700)
- the compound results in increased positive regulation of p38MAPK cascade, in Mouth, Keratinocytes, Cells, Cultured (PMID 29054700)

Compound: rebamipide (MeSH C052785)
